Deacylation: reactions of human microbiome metabolites

Source: MiMeDB, the Microbial Metabolites Database

Reactions (main precursor => main product)
CL(15:1(11Z)/16:1(11Z)/18:0/23:1(9Z)) => 2-MLCL(18:0/23:1(9Z)/15:1(11Z)/0:0); enzyme: Cardiolipin-specific deacylase 1, mitochondrial; found in 2 microbes, among them Saccharomyces cerevisiae, Schizosaccharomyces pombe; source RHEA
CL(15:1(11Z)/16:1(11Z)/18:1(11Z)/23:1(11Z)) => 2-MLCL(18:1(11Z)/23:1(11Z)/15:1(11Z)/0:0); enzyme: Cardiolipin-specific deacylase 1, mitochondrial; found in 2 microbes, among them Saccharomyces cerevisiae, Schizosaccharomyces pombe; source RHEA
CL(15:1(11Z)/16:1(11Z)/18:1(11Z)/23:1(9Z)) => 2-MLCL(18:1(11Z)/23:1(9Z)/15:1(11Z)/0:0); enzyme: Cardiolipin-specific deacylase 1, mitochondrial; found in 2 microbes, among them Saccharomyces cerevisiae, Schizosaccharomyces pombe; source RHEA
CL(15:1(11Z)/16:1(11Z)/18:1(9Z)/23:1(11Z)) => 2-MLCL(18:1(9Z)/23:1(11Z)/15:1(11Z)/0:0); enzyme: Cardiolipin-specific deacylase 1, mitochondrial; found in 2 microbes, among them Saccharomyces cerevisiae, Schizosaccharomyces pombe; source RHEA
CL(15:1(11Z)/16:1(11Z)/18:1(9Z)/23:1(9Z)) => 2-MLCL(18:1(9Z)/23:1(9Z)/15:1(11Z)/0:0); enzyme: Cardiolipin-specific deacylase 1, mitochondrial; found in 2 microbes, among them Saccharomyces cerevisiae, Schizosaccharomyces pombe; source RHEA
CL(15:1(11Z)/16:1(9Z)/15:1(11Z)/16:1(11Z)) => 2-MLCL(15:1(11Z)/16:1(11Z)/15:1(11Z)/0:0); enzyme: Cardiolipin-specific deacylase 1, mitochondrial; found in 2 microbes, among them Saccharomyces cerevisiae, Schizosaccharomyces pombe; source RHEA
CL(15:1(11Z)/16:1(9Z)/15:1(11Z)/16:1(9Z)) => 2-MLCL(15:1(11Z)/0:0/15:1(11Z)/16:1(9Z)); enzyme: Cardiolipin-specific deacylase 1, mitochondrial; found in 2 microbes, among them Saccharomyces cerevisiae, Schizosaccharomyces pombe; source RHEA
CL(15:1(11Z)/16:1(9Z)/15:1(9Z)/16:1(11Z)) => 2-MLCL(15:1(11Z)/0:0/15:1(9Z)/16:1(9Z)); enzyme: Cardiolipin-specific deacylase 1, mitochondrial; found in 2 microbes, among them Saccharomyces cerevisiae, Schizosaccharomyces pombe; source RHEA
CL(15:1(11Z)/16:1(9Z)/15:1(9Z)/16:1(9Z)) => 2-MLCL(15:1(11Z)/0:0/15:1(9Z)/16:1(9Z)); enzyme: Cardiolipin-specific deacylase 1, mitochondrial; found in 2 microbes, among them Saccharomyces cerevisiae, Schizosaccharomyces pombe; source RHEA
CL(15:1(11Z)/16:1(9Z)/16:1(11Z)/23:1(11Z)) => 2-MLCL(15:1(11Z)/0:0/16:1(11Z)/23:1(11Z)); enzyme: Cardiolipin-specific deacylase 1, mitochondrial; found in 2 microbes, among them Saccharomyces cerevisiae, Schizosaccharomyces pombe; source RHEA
CL(15:1(11Z)/16:1(9Z)/16:1(11Z)/23:1(9Z)) => 2-MLCL(15:1(11Z)/0:0/16:1(11Z)/23:1(9Z)); enzyme: Cardiolipin-specific deacylase 1, mitochondrial; found in 2 microbes, among them Saccharomyces cerevisiae, Schizosaccharomyces pombe; source RHEA
CL(15:1(11Z)/16:1(9Z)/16:1(11Z)/25:0) => 2-MLCL(15:1(11Z)/0:0/16:1(11Z)/25:0); enzyme: Cardiolipin-specific deacylase 1, mitochondrial; found in 2 microbes, among them Saccharomyces cerevisiae, Schizosaccharomyces pombe; source RHEA
CL(15:1(11Z)/16:1(9Z)/16:1(11Z)/25:1(11Z)) => 2-MLCL(15:1(11Z)/0:0/16:1(11Z)/25:1(11Z)); enzyme: Cardiolipin-specific deacylase 1, mitochondrial; found in 2 microbes, among them Saccharomyces cerevisiae, Schizosaccharomyces pombe; source RHEA
CL(15:1(11Z)/20:1(11Z)/15:1(11Z)/20:1(13Z)) => 2-MLCL(15:1(11Z)/20:1(13Z)/15:1(11Z)/0:0); enzyme: Cardiolipin-specific deacylase 1, mitochondrial; found in 2 microbes, among them Saccharomyces cerevisiae, Schizosaccharomyces pombe; source RHEA
CL(15:1(11Z)/20:1(11Z)/15:1(9Z)/20:1(11Z)) => 2-MLCL(15:1(11Z)/0:0/15:1(9Z)/20:1(11Z)); enzyme: Cardiolipin-specific deacylase 1, mitochondrial; found in 2 microbes; source RHEA
CL(15:1(11Z)/20:1(11Z)/15:1(9Z)/20:1(13Z)) => 2-MLCL(15:1(11Z)/0:0/15:1(9Z)/20:1(11Z)); enzyme: Cardiolipin-specific deacylase 1, mitochondrial; found in 2 microbes, among them Saccharomyces cerevisiae, Schizosaccharomyces pombe; source RHEA
CL(15:1(11Z)/20:1(13Z)/15:1(11Z)/20:1(11Z)) => 2-MLCL(15:1(11Z)/20:1(13Z)/15:1(11Z)/0:0); enzyme: Cardiolipin-specific deacylase 1, mitochondrial; found in 2 microbes, among them Saccharomyces cerevisiae, Schizosaccharomyces pombe; source RHEA
CL(15:1(11Z)/20:1(13Z)/15:1(11Z)/20:1(13Z)) => 2-MLCL(15:1(11Z)/0:0/15:1(11Z)/20:1(13Z)); enzyme: Cardiolipin-specific deacylase 1, mitochondrial; found in 2 microbes, among them Saccharomyces cerevisiae, Schizosaccharomyces pombe; source RHEA
CL(15:1(11Z)/20:1(13Z)/15:1(9Z)/20:1(11Z)) => 2-MLCL(15:1(11Z)/0:0/15:1(9Z)/20:1(13Z)); enzyme: Cardiolipin-specific deacylase 1, mitochondrial; found in 2 microbes; source RHEA
CL(15:1(11Z)/20:1(13Z)/15:1(9Z)/20:1(13Z)) => 2-MLCL(15:1(11Z)/0:0/15:1(9Z)/20:1(13Z)); enzyme: Cardiolipin-specific deacylase 1, mitochondrial; found in 2 microbes, among them Saccharomyces cerevisiae, Schizosaccharomyces pombe; source RHEA
CL(15:1(9Z)/15:1(11Z)/15:1(11Z)/15:1(11Z)) => 2-MLCL(15:1(9Z)/0:0/15:1(11Z)/15:1(11Z)); enzyme: Cardiolipin-specific deacylase 1, mitochondrial; found in 2 microbes, among them Saccharomyces cerevisiae, Schizosaccharomyces pombe; source RHEA
CL(15:1(9Z)/15:1(11Z)/15:1(11Z)/15:1(9Z)) => 2-MLCL(15:1(9Z)/0:0/15:1(11Z)/15:1(9Z)); enzyme: Cardiolipin-specific deacylase 1, mitochondrial; found in 2 microbes, among them Saccharomyces cerevisiae, Schizosaccharomyces pombe; source RHEA
CL(15:1(9Z)/15:1(11Z)/15:1(11Z)/23:1(11Z)) => 2-MLCL(15:1(9Z)/0:0/15:1(11Z)/23:1(11Z)); enzyme: Cardiolipin-specific deacylase 1, mitochondrial; found in 2 microbes, among them Saccharomyces cerevisiae, Schizosaccharomyces pombe; source RHEA
CL(15:1(9Z)/15:1(11Z)/15:1(11Z)/23:1(9Z)) => 2-MLCL(15:1(9Z)/0:0/15:1(11Z)/23:1(9Z)); enzyme: Cardiolipin-specific deacylase 1, mitochondrial; found in 2 microbes, among them Saccharomyces cerevisiae, Schizosaccharomyces pombe; source RHEA
CL(15:1(9Z)/15:1(11Z)/15:1(11Z)/25:0) => 2-MLCL(15:1(9Z)/0:0/15:1(11Z)/25:0); enzyme: Cardiolipin-specific deacylase 1, mitochondrial; found in 2 microbes, among them Saccharomyces cerevisiae, Schizosaccharomyces pombe; source RHEA
CL(15:1(9Z)/15:1(11Z)/15:1(11Z)/25:1(11Z)) => 2-MLCL(15:1(9Z)/0:0/15:1(11Z)/25:1(11Z)); enzyme: Cardiolipin-specific deacylase 1, mitochondrial; found in 2 microbes, among them Saccharomyces cerevisiae, Schizosaccharomyces pombe; source RHEA
CL(15:1(9Z)/15:1(11Z)/15:1(11Z)/25:1(9Z)) => 2-MLCL(15:1(9Z)/0:0/15:1(11Z)/25:1(9Z)); enzyme: Cardiolipin-specific deacylase 1, mitochondrial; found in 2 microbes, among them Saccharomyces cerevisiae, Schizosaccharomyces pombe; source RHEA
CL(15:1(9Z)/15:1(11Z)/15:1(11Z)/27:0) => 2-MLCL(15:1(9Z)/0:0/15:1(11Z)/27:0); enzyme: Cardiolipin-specific deacylase 1, mitochondrial; found in 2 microbes, among them Saccharomyces cerevisiae, Schizosaccharomyces pombe; source RHEA
CL(15:1(9Z)/15:1(11Z)/15:1(11Z)/27:1(11Z)) => 2-MLCL(15:1(9Z)/0:0/15:1(11Z)/27:1(11Z)); enzyme: Cardiolipin-specific deacylase 1, mitochondrial; found in 2 microbes, among them Saccharomyces cerevisiae, Schizosaccharomyces pombe; source RHEA
CL(15:1(9Z)/15:1(11Z)/15:1(11Z)/27:1(9Z)) => 2-MLCL(15:1(9Z)/0:0/15:1(11Z)/27:1(9Z)); enzyme: Cardiolipin-specific deacylase 1, mitochondrial; found in 2 microbes, among them Saccharomyces cerevisiae, Schizosaccharomyces pombe; source RHEA
CL(15:1(9Z)/15:1(11Z)/15:1(9Z)/15:1(11Z)) => 2-MLCL(15:1(9Z)/0:0/15:1(9Z)/15:1(11Z)); enzyme: Cardiolipin-specific deacylase 1, mitochondrial; found in 2 microbes, among them Saccharomyces cerevisiae, Schizosaccharomyces pombe; source RHEA
CL(15:1(9Z)/15:1(11Z)/15:1(9Z)/15:1(9Z)) => 2-MLCL(15:1(9Z)/0:0/15:1(9Z)/15:1(9Z)); enzyme: Cardiolipin-specific deacylase 1, mitochondrial; found in 2 microbes, among them Saccharomyces cerevisiae, Schizosaccharomyces pombe; source RHEA
CL(15:1(9Z)/15:1(11Z)/15:1(9Z)/23:1(11Z)) => 2-MLCL(15:1(9Z)/0:0/15:1(9Z)/23:1(11Z)); enzyme: Cardiolipin-specific deacylase 1, mitochondrial; found in 2 microbes, among them Saccharomyces cerevisiae, Schizosaccharomyces pombe; source RHEA
CL(15:1(9Z)/15:1(11Z)/15:1(9Z)/23:1(9Z)) => 2-MLCL(15:1(9Z)/0:0/15:1(9Z)/23:1(9Z)); enzyme: Cardiolipin-specific deacylase 1, mitochondrial; found in 2 microbes, among them Saccharomyces cerevisiae, Schizosaccharomyces pombe; source RHEA
CL(15:1(9Z)/15:1(11Z)/15:1(9Z)/25:0) => 2-MLCL(15:1(9Z)/0:0/15:1(9Z)/25:0); enzyme: Cardiolipin-specific deacylase 1, mitochondrial; found in 2 microbes, among them Saccharomyces cerevisiae, Schizosaccharomyces pombe; source RHEA
CL(15:1(9Z)/15:1(11Z)/15:1(9Z)/25:1(11Z)) => 2-MLCL(15:1(9Z)/0:0/15:1(9Z)/25:1(11Z)); enzyme: Cardiolipin-specific deacylase 1, mitochondrial; found in 2 microbes, among them Saccharomyces cerevisiae, Schizosaccharomyces pombe; source RHEA
CL(15:1(9Z)/15:1(11Z)/15:1(9Z)/25:1(9Z)) => 2-MLCL(15:1(9Z)/0:0/15:1(9Z)/25:1(9Z)); enzyme: Cardiolipin-specific deacylase 1, mitochondrial; found in 2 microbes, among them Saccharomyces cerevisiae, Schizosaccharomyces pombe; source RHEA
CL(15:1(9Z)/15:1(11Z)/15:1(9Z)/27:0) => 2-MLCL(15:1(9Z)/0:0/15:1(9Z)/27:0); enzyme: Cardiolipin-specific deacylase 1, mitochondrial; found in 2 microbes, among them Saccharomyces cerevisiae, Schizosaccharomyces pombe; source RHEA
CL(15:1(9Z)/15:1(11Z)/15:1(9Z)/27:1(11Z)) => 2-MLCL(15:1(9Z)/0:0/15:1(9Z)/27:1(11Z)); enzyme: Cardiolipin-specific deacylase 1, mitochondrial; found in 2 microbes, among them Saccharomyces cerevisiae, Schizosaccharomyces pombe; source RHEA
CL(15:1(9Z)/15:1(11Z)/15:1(9Z)/27:1(9Z)) => 2-MLCL(15:1(9Z)/0:0/15:1(9Z)/27:1(9Z)); enzyme: Cardiolipin-specific deacylase 1, mitochondrial; found in 2 microbes, among them Saccharomyces cerevisiae, Schizosaccharomyces pombe; source RHEA
CL(15:1(9Z)/15:1(11Z)/16:0/16:1(11Z)) => 2-MLCL(15:1(9Z)/0:0/16:0/16:1(11Z)); enzyme: Cardiolipin-specific deacylase 1, mitochondrial; found in 2 microbes, among them Saccharomyces cerevisiae, Schizosaccharomyces pombe; source RHEA
CL(15:1(9Z)/15:1(11Z)/16:0/16:1(9Z)) => 2-MLCL(15:1(9Z)/0:0/16:0/16:1(9Z)); enzyme: Cardiolipin-specific deacylase 1, mitochondrial; found in 2 microbes, among them Saccharomyces cerevisiae, Schizosaccharomyces pombe; source RHEA
CL(15:1(9Z)/15:1(11Z)/16:0/18:0) => 2-MLCL(15:1(9Z)/0:0/16:0/18:0); enzyme: Cardiolipin-specific deacylase 1, mitochondrial; found in 2 microbes, among them Saccharomyces cerevisiae, Schizosaccharomyces pombe; source RHEA
CL(15:1(9Z)/15:1(11Z)/16:0/18:1(11Z)) => 2-MLCL(15:1(9Z)/0:0/16:0/18:1(11Z)); enzyme: Cardiolipin-specific deacylase 1, mitochondrial; found in 2 microbes, among them Saccharomyces cerevisiae, Schizosaccharomyces pombe; source RHEA
CL(15:1(9Z)/15:1(11Z)/16:0/18:1(9Z)) => 2-MLCL(15:1(9Z)/0:0/16:0/18:1(9Z)); enzyme: Cardiolipin-specific deacylase 1, mitochondrial; found in 2 microbes, among them Saccharomyces cerevisiae, Schizosaccharomyces pombe; source RHEA
CL(15:1(9Z)/15:1(11Z)/16:0/20:0) => 2-MLCL(15:1(9Z)/0:0/16:0/20:0); enzyme: Cardiolipin-specific deacylase 1, mitochondrial; found in 2 microbes, among them Saccharomyces cerevisiae, Schizosaccharomyces pombe; source RHEA
CL(15:1(9Z)/15:1(11Z)/16:0/20:1(11Z)) => 2-MLCL(15:1(9Z)/0:0/16:0/20:1(11Z)); enzyme: Cardiolipin-specific deacylase 1, mitochondrial; found in 2 microbes, among them Saccharomyces cerevisiae, Schizosaccharomyces pombe; source RHEA
CL(15:1(9Z)/15:1(11Z)/16:0/20:1(13Z)) => 2-MLCL(15:1(9Z)/0:0/16:0/20:1(13Z)); enzyme: Cardiolipin-specific deacylase 1, mitochondrial; found in 2 microbes, among them Saccharomyces cerevisiae, Schizosaccharomyces pombe; source RHEA
CL(15:1(9Z)/15:1(11Z)/16:0/22:0) => 2-MLCL(15:1(9Z)/0:0/16:0/22:0); enzyme: Cardiolipin-specific deacylase 1, mitochondrial; found in 2 microbes, among them Saccharomyces cerevisiae, Schizosaccharomyces pombe; source RHEA
CL(15:1(9Z)/15:1(11Z)/16:0/22:1(11Z)) => 2-MLCL(15:1(9Z)/0:0/16:0/22:1(11Z)); enzyme: Cardiolipin-specific deacylase 1, mitochondrial; found in 2 microbes, among them Saccharomyces cerevisiae, Schizosaccharomyces pombe; source RHEA
CL(15:1(9Z)/15:1(11Z)/16:0/22:1(9Z)) => 2-MLCL(15:1(9Z)/0:0/16:0/22:1(9Z)); enzyme: Cardiolipin-specific deacylase 1, mitochondrial; found in 2 microbes, among them Saccharomyces cerevisiae, Schizosaccharomyces pombe; source RHEA
CL(15:1(9Z)/15:1(11Z)/16:0/24:0) => 2-MLCL(15:1(9Z)/0:0/16:0/24:0); enzyme: Cardiolipin-specific deacylase 1, mitochondrial; found in 2 microbes, among them Saccharomyces cerevisiae, Schizosaccharomyces pombe; source RHEA
CL(15:1(9Z)/15:1(11Z)/16:0/24:1(11Z)) => 2-MLCL(15:1(9Z)/0:0/16:0/24:1(11Z)); enzyme: Cardiolipin-specific deacylase 1, mitochondrial; found in 2 microbes, among them Saccharomyces cerevisiae, Schizosaccharomyces pombe; source RHEA
CL(15:1(9Z)/15:1(11Z)/16:0/24:1(9Z)) => 2-MLCL(15:1(9Z)/0:0/16:0/24:1(9Z)); enzyme: Cardiolipin-specific deacylase 1, mitochondrial; found in 2 microbes, among them Saccharomyces cerevisiae, Schizosaccharomyces pombe; source RHEA
CL(15:1(9Z)/15:1(11Z)/16:0/26:0) => 2-MLCL(15:1(9Z)/0:0/16:0/26:0); enzyme: Cardiolipin-specific deacylase 1, mitochondrial; found in 2 microbes, among them Saccharomyces cerevisiae, Schizosaccharomyces pombe; source RHEA
CL(15:1(9Z)/15:1(11Z)/16:0/26:1(11Z)) => 2-MLCL(15:1(9Z)/0:0/16:0/26:1(11Z)); enzyme: Cardiolipin-specific deacylase 1, mitochondrial; found in 2 microbes, among them Saccharomyces cerevisiae, Schizosaccharomyces pombe; source RHEA
CL(15:1(9Z)/15:1(11Z)/16:1(11Z)/18:0) => 2-MLCL(15:1(9Z)/0:0/16:1(11Z)/18:0); enzyme: Cardiolipin-specific deacylase 1, mitochondrial; found in 2 microbes, among them Saccharomyces cerevisiae, Schizosaccharomyces pombe; source RHEA
CL(15:1(9Z)/15:1(11Z)/16:1(11Z)/18:1(11Z)) => 2-MLCL(15:1(9Z)/0:0/16:1(11Z)/18:1(11Z)); enzyme: Cardiolipin-specific deacylase 1, mitochondrial; found in 2 microbes, among them Saccharomyces cerevisiae, Schizosaccharomyces pombe; source RHEA
CL(15:1(9Z)/15:1(11Z)/16:1(11Z)/18:1(9Z)) => 2-MLCL(15:1(9Z)/0:0/16:1(11Z)/18:1(9Z)); enzyme: Cardiolipin-specific deacylase 1, mitochondrial; found in 2 microbes, among them Saccharomyces cerevisiae, Schizosaccharomyces pombe; source RHEA
CL(15:1(9Z)/15:1(11Z)/16:1(11Z)/20:0) => 2-MLCL(15:1(9Z)/0:0/16:1(11Z)/20:0); enzyme: Cardiolipin-specific deacylase 1, mitochondrial; found in 2 microbes, among them Saccharomyces cerevisiae, Schizosaccharomyces pombe; source RHEA
CL(15:1(9Z)/15:1(11Z)/16:1(11Z)/20:1(11Z)) => 2-MLCL(15:1(9Z)/0:0/16:1(11Z)/20:1(11Z)); enzyme: Cardiolipin-specific deacylase 1, mitochondrial; found in 2 microbes, among them Saccharomyces cerevisiae, Schizosaccharomyces pombe; source RHEA
CL(15:1(9Z)/15:1(11Z)/16:1(11Z)/20:1(13Z)) => 2-MLCL(15:1(9Z)/0:0/16:1(11Z)/20:1(13Z)); enzyme: Cardiolipin-specific deacylase 1, mitochondrial; found in 2 microbes, among them Saccharomyces cerevisiae, Schizosaccharomyces pombe; source RHEA
CL(15:1(9Z)/15:1(11Z)/16:1(11Z)/22:0) => 2-MLCL(15:1(9Z)/0:0/16:1(11Z)/22:0); enzyme: Cardiolipin-specific deacylase 1, mitochondrial; found in 2 microbes, among them Saccharomyces cerevisiae, Schizosaccharomyces pombe; source RHEA
CL(15:1(9Z)/15:1(11Z)/16:1(11Z)/22:1(11Z)) => 2-MLCL(15:1(9Z)/0:0/16:1(11Z)/22:1(11Z)); enzyme: Cardiolipin-specific deacylase 1, mitochondrial; found in 2 microbes, among them Saccharomyces cerevisiae, Schizosaccharomyces pombe; source RHEA
CL(15:1(9Z)/15:1(11Z)/16:1(11Z)/22:1(9Z)) => 2-MLCL(15:1(9Z)/0:0/16:1(11Z)/22:1(9Z)); enzyme: Cardiolipin-specific deacylase 1, mitochondrial; found in 2 microbes, among them Saccharomyces cerevisiae, Schizosaccharomyces pombe; source RHEA
CL(15:1(9Z)/15:1(11Z)/16:1(11Z)/24:0) => 2-MLCL(15:1(9Z)/0:0/16:1(11Z)/24:0); enzyme: Cardiolipin-specific deacylase 1, mitochondrial; found in 2 microbes, among them Saccharomyces cerevisiae, Schizosaccharomyces pombe; source RHEA
CL(15:1(9Z)/15:1(11Z)/16:1(11Z)/24:1(11Z)) => 2-MLCL(15:1(9Z)/0:0/16:1(11Z)/24:1(11Z)); enzyme: Cardiolipin-specific deacylase 1, mitochondrial; found in 2 microbes, among them Saccharomyces cerevisiae, Schizosaccharomyces pombe; source RHEA
CL(15:1(9Z)/15:1(11Z)/16:1(11Z)/24:1(9Z)) => 2-MLCL(15:1(9Z)/0:0/16:1(11Z)/24:1(9Z)); enzyme: Cardiolipin-specific deacylase 1, mitochondrial; found in 2 microbes, among them Saccharomyces cerevisiae, Schizosaccharomyces pombe; source RHEA
CL(15:1(9Z)/15:1(11Z)/16:1(11Z)/26:0) => 2-MLCL(15:1(9Z)/0:0/16:1(11Z)/26:0); enzyme: Cardiolipin-specific deacylase 1, mitochondrial; found in 2 microbes, among them Saccharomyces cerevisiae, Schizosaccharomyces pombe; source RHEA
CL(15:1(9Z)/15:1(11Z)/16:1(11Z)/26:1(11Z)) => 2-MLCL(15:1(9Z)/0:0/16:1(11Z)/26:1(11Z)); enzyme: Cardiolipin-specific deacylase 1, mitochondrial; found in 2 microbes, among them Saccharomyces cerevisiae, Schizosaccharomyces pombe; source RHEA
CL(15:1(9Z)/15:1(11Z)/16:1(9Z)/18:0) => 2-MLCL(15:1(9Z)/0:0/16:1(9Z)/18:0); enzyme: Cardiolipin-specific deacylase 1, mitochondrial; found in 2 microbes, among them Saccharomyces cerevisiae, Schizosaccharomyces pombe; source RHEA
CL(15:1(9Z)/15:1(11Z)/16:1(9Z)/18:1(11Z)) => 2-MLCL(15:1(9Z)/0:0/16:1(9Z)/18:1(11Z)); enzyme: Cardiolipin-specific deacylase 1, mitochondrial; found in 2 microbes, among them Saccharomyces cerevisiae, Schizosaccharomyces pombe; source RHEA
CL(15:1(9Z)/15:1(11Z)/16:1(9Z)/18:1(9Z)) => 2-MLCL(15:1(9Z)/0:0/16:1(9Z)/18:1(9Z)); enzyme: Cardiolipin-specific deacylase 1, mitochondrial; found in 2 microbes, among them Saccharomyces cerevisiae, Schizosaccharomyces pombe; source RHEA
CL(15:1(9Z)/15:1(11Z)/16:1(9Z)/20:0) => 2-MLCL(15:1(9Z)/0:0/16:1(9Z)/20:0); enzyme: Cardiolipin-specific deacylase 1, mitochondrial; found in 2 microbes, among them Saccharomyces cerevisiae, Schizosaccharomyces pombe; source RHEA
CL(15:1(9Z)/15:1(11Z)/16:1(9Z)/20:1(11Z)) => 2-MLCL(15:1(9Z)/0:0/16:1(9Z)/20:1(11Z)); enzyme: Cardiolipin-specific deacylase 1, mitochondrial; found in 2 microbes, among them Saccharomyces cerevisiae, Schizosaccharomyces pombe; source RHEA
CL(15:1(9Z)/15:1(11Z)/16:1(9Z)/20:1(13Z)) => 2-MLCL(15:1(9Z)/0:0/16:1(9Z)/20:1(13Z)); enzyme: Cardiolipin-specific deacylase 1, mitochondrial; found in 2 microbes, among them Saccharomyces cerevisiae, Schizosaccharomyces pombe; source RHEA
CL(15:1(9Z)/15:1(11Z)/16:1(9Z)/22:0) => 2-MLCL(15:1(9Z)/0:0/16:1(9Z)/22:0); enzyme: Cardiolipin-specific deacylase 1, mitochondrial; found in 2 microbes, among them Saccharomyces cerevisiae, Schizosaccharomyces pombe; source RHEA
CL(15:1(9Z)/15:1(11Z)/16:1(9Z)/22:1(11Z)) => 2-MLCL(15:1(9Z)/0:0/16:1(9Z)/22:1(11Z)); enzyme: Cardiolipin-specific deacylase 1, mitochondrial; found in 2 microbes, among them Saccharomyces cerevisiae, Schizosaccharomyces pombe; source RHEA
CL(15:1(9Z)/15:1(11Z)/16:1(9Z)/22:1(9Z)) => 2-MLCL(15:1(9Z)/0:0/16:1(9Z)/22:1(9Z)); enzyme: Cardiolipin-specific deacylase 1, mitochondrial; found in 2 microbes, among them Saccharomyces cerevisiae, Schizosaccharomyces pombe; source RHEA
CL(15:1(9Z)/15:1(11Z)/16:1(9Z)/24:0) => 2-MLCL(15:1(9Z)/0:0/16:1(9Z)/24:0); enzyme: Cardiolipin-specific deacylase 1, mitochondrial; found in 2 microbes, among them Saccharomyces cerevisiae, Schizosaccharomyces pombe; source RHEA